Reaction: all-trans-zeaxanthin (MNXM1364630) = all-trans-adonixanthin (MNXM3897)
Not balanced or not checked.
Compounds:
- all-trans-zeaxanthin (MNXM1364630; chebi:27547), C40H56O2, charge 0, SMILES CC1=C(/C=C/C(C)=C/C=C/C(C)=C/C=C/C=C(C)/C=C/C=C(C)/C=C/C2=C(C)C[C@@H](O)CC2(C)C)C(C)(C)C[C@H](O)C1
- all-trans-adonixanthin (MNXM3897; chebi:80217), C40H54O3, charge 0, SMILES CC1=C(/C=C/C(C)=C/C=C/C(C)=C/C=C/C=C(C)/C=C/C=C(C)/C=C/C2=C(C)C(=O)[C@@H](O)CC2(C)C)C(C)(C)C[C@H](O)C1

The same reaction in each source database:
- ModelSEED: Zeaxanthin = Adonixanthin

Names: R07571

Source identifiers: ModelSEED rxn07402
MetaNetX MNXR149991
